pyruvate dehydrogenase E2 component (dihydrolipoyllysine-residue acetyltransferase)
KEGG ortholog K00627
Symbol: DLAT, aceF, pdhC
EC: 2.3.1.12

## Reactions catalysed
- Pyruvate + CoA + NAD+ <=> Acetyl-CoA + CO2 + NADH + H+ (R00209)
- Acetyl-CoA + Enzyme N6-(dihydrolipoyl)lysine <=> CoA + [Dihydrolipoyllysine-residue acetyltransferase] S-acetyldihydrolipoyllysine (R02569)

## Pathways
- Glycolysis / Gluconeogenesis (map00010)
- Citrate cycle (TCA cycle) (map00020)
- Pyruvate metabolism (map00620)
- Lipoic acid metabolism (map00785)
- Metabolic pathways (map01100)
- Biosynthesis of secondary metabolites (map01110)
- Microbial metabolism in diverse environments (map01120)
- Carbon metabolism (map01200)
- 2-Oxocarboxylic acid metabolism (map01210)

## Modules
- Pyruvate oxidation, pyruvate => acetyl-CoA (M00307)

## Diseases
- Pyruvate dehydrogenase complex deficiency (H00072)
- Pyruvate dehydrogenase E2 deficiency (H01999)

## Functional classification
- Enzymes > 2. Transferases > 2.3  Acyltransferases > 2.3.1  Transferring groups other than aminoacyl groups > 2.3.1.12  dihydrolipoyllysine-residue acetyltransferase
- Enzymes of 2-oxocarboxylic acid metabolism [br01601.html] > 2-Oxoacid oxidizing enzymes

## Genes in model organisms
- Homo sapiens (human): DLAT
- Mus musculus (house mouse): Dlat
- Drosophila melanogaster (fruit fly): muc
- Caenorhabditis elegans (nematode): dlat-2, dlat-1
- Saccharomyces cerevisiae (budding yeast): LAT1
- Arabidopsis thaliana (thale cress): EMB3003, AT1G54220, AT3G13930, LTA2, LTA3
- Escherichia coli K-12 MG1655: aceF
- Bacillus subtilis subsp. subtilis 168: acoC, pdhC
- Rattus norvegicus (rat): Dlat
- Danio rerio (zebrafish): dlat
- Schizosaccharomyces pombe (fission yeast): lat1
- Oryza sativa japonica (Japanese rice): 4328010, 4339859, 4341113, 4343003, 4345640, 4347022, 4351678
- Mycobacterium tuberculosis H37Rv: dlaT
- Pseudomonas aeruginosa PAO1: PA4152, aceF
- Synechocystis sp. PCC 6803: odhB

## Cross-references
- COG: COG0508
- GO: 0004742

## References
- Stephens PE et al. The pyruvate dehydrogenase complex of Escherichia coli K12. Nucleotide sequence encoding the dihydrolipoamide acetyltransferase component. Eur J Biochem 133:481-9 (1983) PMID:6345153
- Coppel RL et al. Primary structure of the human M2 mitochondrial autoantigen of primary biliary cirrhosis: dihydrolipoamide acetyltransferase. Proc Natl Acad Sci U S A 85:7317-21 (1988) PMID:3174635
